Lipoprotein biosynthesis (diacylglyceryl transfer) in Desulfotalea psychrophila (strain LSv54 / DSM 12343)

Class: Protein modification

Member: Phosphatidylglycerol--prolipoprotein diacylglyceryl transferase, gene lgt (DP0851), UniProt Q6APZ3, EC 2.5.1.145
  L-cysteinyl-[prolipoprotein] + a 1,2-diacyl-sn-glycero-3-phospho-(1'-sn-glycerol) = an S-1,2-diacyl-sn-glyceryl-L-cysteinyl-[prolipoprotein] + sn-glycerol 1-phosphate + H(+) [RHEA:56712]
  Location: Cell inner membrane; Multi-pass membrane protein
  Function: Catalyzes the transfer of the diacylglyceryl group from phosphatidylglycerol to the sulfhydryl group of the N-terminal cysteine of a prolipoprotein, the first step in the formation of mature lipoproteins.
  Evidence for the pathway: by sequence model
